Type: protein
Organism: Homo sapiens

Targets:
- [this protein] up-regulates the quantity of 2'-deoxyuridine (small molecule) by chemical modification. PMID 24183806
- [this protein] up-regulates the quantity of uridine (small molecule) by chemical modification. PMID 24183806
- [this protein] down-regulates the quantity of 2'-deoxycytidine (small molecule) by chemical modification. PMID 24183806
- [this protein] down-regulates the quantity of cytidine (small molecule) by chemical modification. PMID 24183806
- [this protein] down-regulates the quantity of water (small molecule) by chemical modification. PMID 24183806

Regulator: CDA
Identifier: P32320
Protein name: Cytidine deaminase